MAP2K4: innate immunity interactions
Curated in InnateDB. Organism: Homo sapiens.

AKT1 physically interacts with MAP2K4 (physical interaction). coimmunoprecipitation, epithelial cell, prostate adenocarcinoma cell, PMID 15998799; enzymatic study, PMID 11707464
Complex of 3 interactors (physical association). coimmunoprecipitation, synovial cell, synovial fibroblast, PMID 13130464
Complex of 3 interactors (physical association). coimmunoprecipitation, synovial cell, synovial tissue, PMID 18182252
Complex of 3 interactors (physical association). gst pull down, fibroblast, kidney cell line, PMID 18408005
GEMIN5 physically interacts with MAP2K4 (physical interaction). coimmunoprecipitation, kidney cell line, PMID 17541429; gst pull down, PMID 17541429; pull down, PMID 17541429
MAP2K4 physically interacts with MAP3K2 (physical interaction). gst pull down, fibroblast, kidney cell line, PMID 10713157; enzymatic study, PMID 17906693; enzymatic study, PMID 9162092
MAP2K4 physically interacts with MAP3K5 (physical interaction). anti tag coimmunoprecipitation, kidney cell line, PMID 17541429; gst pull down, fibroblast, kidney cell line, PMID 18408005; enzymatic study, PMID 15258908
MAP2K4 physically interacts with MAPK10 (physical interaction). gst pull down, PMID 12788955; gst pull down, fibroblast, kidney cell line, PMID 18408005; enzymatic study, PMID 15299005; unspecified method, PMID 12788955; pull down, PMID 12788955
MAP2K4 physically interacts with MAPK14 (physical interaction). gst pull down, PMID 12788955; enzymatic study, PMID 9162092; pull down, PMID 9808624
MAP2K4 physically interacts with MAPK9 (physical interaction). gst pull down, PMID 12788955; gst pull down, fibroblast, kidney cell line, PMID 14699111; two hybrid, PMID 21900206; pull down, PMID 12788955
MAP2K4 physically interacts with PRKCG (physical interaction). coimmunoprecipitation, epithelial cell, liver cancer cell, PMID 11335711
MAP3K1 interacts with MAP2K4 (physical association). coimmunoprecipitation, synovial cell, synovial tissue, PMID 18182252; affinity chromatography technology, PMID 10713157; affinity chromatography technology, PMID 14500727; affinity chromatography technology, PMID 15299005; affinity chromatography technology, PMID 9808624
MAPK11 physically interacts with MAP2K4 (physical interaction). gst pull down, PMID 12788955
MAPK8 physically interacts with MAP2K4 (physical interaction). pull down, PMID 16533805; gst pull down, PMID 12788955; gst pull down, fibroblast, kidney cell line, PMID 10713157; pull down, PMID 11707464; enzymatic study, PMID 11279118; pull down, PMID 12391307; enzymatic study, PMID 9162092; pull down, PMID 9808624; unspecified method, PMID 16533805; enzymatic study, PMID 12788955; pull down, PMID 12788955; unspecified method, PMID 12659851
Phosphorylation of MAPK10 by MAP2K4 (phosphorylation; MAP2K4 as enzyme, MAPK10 as enzyme target). in-gel kinase assay, PMID 10715136
Phosphorylation of MAP2K4 by MAP3K1 (phosphorylation; MAP3K1 as enzyme, MAP2K4 as enzyme target). in-gel kinase assay, kidney cell line, PMID 12456688
Phosphorylation of MAP2K4 by AKT1 (phosphorylation; MAP2K4 as enzyme target, AKT1 as enzyme). protein kinase assay, epithelial cell, prostate cancer cell line, PMID 15998799
Phosphorylation of MAP2K4 by MAP2K4 (phosphorylation reaction; MAP2K4 as enzyme, MAP2K4 as enzyme target). in-gel kinase assay, fibroblast, kidney, PMID 9162092
Phosphorylation of MAP2K4 by ZAK (phosphorylation; ZAK as enzyme, MAP2K4 as enzyme target). in-gel kinase assay, fibroblast, kidney cell line, PMID 11836244
Phosphorylation of MAP2K4 by PPM1A (dephosphorylation; MAP2K4 as enzyme target, PPM1A as enzyme). phosphatase assay, fibroblast, kidney, PMID 9707433
Phosphorylation of MAP2K4 by MAP3K4 (phosphorylation; MAP2K4 as enzyme target, MAP3K4 as enzyme). in-gel kinase assay, PMID 9841871; in-gel kinase assay, PMID 9305639
Phosphorylation of MAP2K4 by MAP3K4 (phosphorylation; MAP3K4 as enzyme, MAP2K4 as enzyme target). in-gel kinase assay, PMID 9841871; in-gel kinase assay, PMID 9305639
Phosphorylation of MAPK9 by MAP2K4 (phosphorylation; MAP2K4 as enzyme, MAPK9 as enzyme target). in-gel kinase assay, PMID 9841871
Phosphorylation of MAPK8 by MAP2K4 (phosphorylation; MAP2K4 as enzyme, MAPK8 as enzyme target). protein kinase assay, epithelial cell, prostate cancer cell line, PMID 15998799